Pathway figure: Molecular mechanisms of effect of tanshinone IIA in the VEGF/VEGFR signaling pathway
Paper: The antitumor effect of tanshinone IIA on anti-proliferation and decreasing VEGF/VEGFR2 expression on the human non-small cell lung cancer A549 cell line. Jun Xie, et al. Acta Pharm Sin B. 2015 Nov;5(6):554-563. PMC4675810, Figure 8
Automatic matches of the figure's words to Homo sapiens gene names (unchecked): VEGFC, VEGFA, VEGFD, VEGFB, PGF, KDR

Caption: Molecular mechanisms of effect of tanshinone IIA in the VEGF/VEGFR signaling pathway. In vascular endothelial cells, after the VEGF combined with VEGFR2, tanshinone IIA binds to the VEGFR2 kinase domain, blocking the downstream pathways of VEGF/VEGFR.
